A drug

Properties:
Formula: C21H26O2
Exact mass: 310.1933
Mol weight: 310.43

Efficacy:
Estuary inducer (veterinary)

Targets:
NR3C3 (PGR)

Pathways of the targets:
Oocyte meiosis (ko04114)
Progesterone-mediated oocyte maturation (ko04914)

Class:
Hormonal agent
DG02004  Progesterone
DG01666  Progesterone receptor agonist

Name of this drug: Altrenogest (USAN/INN)
KEGG drug D02840

Classification:
Drug groups > Hormonal agent > DG02004  Progesterone
Drug groups > Hormonal agent > DG01666  Progesterone receptor agonist
Target-based classification of drugs > Nuclear receptors > Estrogen like receptors > 3-Ketosteroid receptor > NR3C3 (PGR)

Comment:
Progestin

Cross-references:
CAS: 850-52-2
PubChem: 17396997
LigandBox: D02840
NIKKAJI: J71.378C
